Regulatory Mechanisms of Prg4 and Gdf5 Expression in Articular Cartilage and Functions in Osteoarthritis
Regulatory Mechanisms of Prg4 and Gdf5 Expression in Articular Cartilage and Functions in Osteoarthritis. Yoshifumi Takahata, et al. Int J Mol Sci. 2022 May;23(9):4672. PMC9105027, F2

Schematic model of the canonical Wnt signaling pathway in the superficial zone of articular cartilage. Binding of WNTs to Frizzled and LRP5/6 co-receptors prevents complex formation with β-catenin, axin, adenomatous polyposis coli (APC), GSK, and CK, consequently causing β-catenin stabilization. Subsequently, β-catenin translocates from the cytoplasm into the nucleus, whereby it binds to TCF/LEF and promotes transcription. The genes induced include both catabolic factors for joint destruction and anabolic factors for joint protection. Accordingly, Wnt signaling contributes to the maintenance of articular cartilage homeostasis by balancing expression of these genes.

Automatic matches of the figure's words to Homo sapiens gene names (unchecked): LRP6, LRP5, APC, CTNNB1, ADAMTS4, ADAMTS5, MMP3, MMP9, MMP13, PRG4
